Ortholog: UDP-sulfoquinovose synthase
KEGG ortholog K06118
Symbol: SQD1, sqdB
EC: 3.13.1.1

[Reactions catalysed]
  UDP-glucose + Sulfite <=> UDP-6-sulfoquinovose + H2O (R05775)

[Pathways]
  Amino sugar and nucleotide sugar metabolism (map00520)
  Glycerolipid metabolism (map00561)
  Sulfoquinovose metabolism (map00566)
  Metabolic pathways (map01100)
  Biosynthesis of secondary metabolites (map01110)
  Biosynthesis of nucleotide sugars (map01250)

[Modules]
  Sulfoquinovosyldiacylglycerol (SQDG) biosynthesis, glucose-1P => SQDG (M01048)

[Functional classification]
  Enzymes > 3. Hydrolases > 3.13  Acting on carbon-sulfur bonds > 3.13.1  Acting on carbon-sulfur bonds > 3.13.1.1  UDP-sulfoquinovose synthase

[Genes in model organisms]
  Arabidopsis thaliana (thale cress): SQD1
  Oryza sativa japonica (Japanese rice): 4338660
  Synechocystis sp. PCC 6803: sqdB

[Cross-references]
  COG: COG0451
  GO: 0046507

[References]
  Essigmann B et al. Phosphate availability affects the thylakoid lipid composition and the expression of SQD1, a gene required for sulfolipid biosynthesis in Arabidopsis thaliana. Proc Natl Acad Sci U S A 95:1950-5 (1998) PMID:9465123
